hsa-miR-4522
Homo sapiens, miRTarBase

Content: experimentally tested microRNA to target interactions; genes are those of the organism named

Weak evidence from HITS-CLIP, PMID 19536157 (9):
- ADAMTS17 (ADAM metallopeptidase with thrombospondin type 1 motif 17)
- AP3B1 (adaptor related protein complex 3 subunit beta 1)
- CCDC62 (coiled-coil domain containing 62)
- LRRC20 (leucine rich repeat containing 20)
- RPF2 (ribosome production factor 2 homolog)
- SYDE2 (synapse defective Rho GTPase homolog 2)
- TMEM78 (transmembrane protein 78)
- TTC39C (tetratricopeptide repeat domain 39C)
- ZNF549 (zinc finger protein 549)

Weak evidence from HITS-CLIP, PMID 23313552 (14):
CHST6, CLPB, MCM10, MXRA7, NXN, OR7D2, PLA2G2C, PTGFRN, SGSM2, TIMM29, TMEM184C, TNFRSF13C, TUFT1, WAC

Weak evidence from HITS-CLIP, PMID 23706177 (3):
MED28, PARD6B, SF3A1

Weak evidence from HITS-CLIP, PMID 23824327 (8):
- ABCF3 (ATP binding cassette subfamily F member 3)
- CHRM3 (cholinergic receptor muscarinic 3)
- COMMD2 (COMM domain containing 2)
- NHERF2 (NHERF family PDZ scaffold protein 2)
- RNF11 (ring finger protein 11)
- TACO1 (translational activator of cytochrome c oxidase I)
- TBC1D24 (TBC1 domain family member 24)
- YY1 (YY1 transcription factor)

Weak evidence from HITS-CLIP, PMID 24906430 (3):
- ANGPT4 (angiopoietin 4)
- EHD3 (EH domain containing 3)
- SPRYD4 (SPRY domain containing 4)

Weak evidence from HITS-CLIP, PMID 27418678 (2):
CD40LG, LETM1

Weak evidence from PAR-CLIP, PMID 20371350 (3):
MRPS14, PEG10, ZNF678

Weak evidence from PAR-CLIP, PMID 21572407 (17):
- IFNAR2 (interferon alpha and beta receptor subunit 2)
- C3 (complement C3)
- MRPS10 (mitochondrial ribosomal protein S10)
- CNBP (CCHC-type zinc finger nucleic acid binding protein)
- GTF2B (general transcription factor IIB)
- AKR7A2 (aldo-keto reductase family 7 member A2)
- GAPVD1 (GTPase activating protein and VPS9 domains 1)
- GUF1 (GTP binding elongation factor GUF1)
- TBCCD1 (TBCC domain containing 1)
- EIF3H (eukaryotic translation initiation factor 3 subunit H)
- EEF2 (eukaryotic translation elongation factor 2)
- GAL (galanin and GMAP prepropeptide)
- PARP2 (poly(ADP-ribose) polymerase 2)
- SACK1F (scaffolding CK1 anchoring protein F)
- KATNAL1 (katanin catalytic subunit A1 like 1)
- CXCL10 (C-X-C motif chemokine ligand 10)
- POLR3K (RNA polymerase III subunit K)

Weak evidence from PAR-CLIP, PMID 22012620 (1):
PDCL

Weak evidence from PAR-CLIP, PMID 22100165 (4):
NBPF3, SLC16A9, C8A, CASS4

Weak evidence from PAR-CLIP, PMID 22291592 (2):
SH3BP5, SLC35B2

Weak evidence from PAR-CLIP, PMID 23446348 (2):
DCK, UGDH

Weak evidence from PAR-CLIP, PMID 23592263 (5):
- ATG13 (autophagy related 13)
- ATXN7L3B (ataxin 7 like 3B)
- DCTN4 (dynactin subunit 4)
- RESF1 (retroelement silencing factor 1)
- STMP1 (short transmembrane mitochondrial protein 1)

Weak evidence from PAR-CLIP, PMID 23708386 (1):
TMEM167A

Weak evidence from PAR-CLIP, PMID 24398324 (3):
- LRIG2 (leucine rich repeats and immunoglobulin like domains 2)
- AGO2 (argonaute RISC catalytic component 2)
- TP53INP1 (tumor protein p53 inducible nuclear protein 1)

Weak evidence from PAR-CLIP, PMID 26701625 (1):
TMEM33

Weak evidence from PAR-CLIP, PMID 27292025 (20):
ACAD10, BCAS4, C6orf141, COL9A2, FOXL2NB, FUS, HTR5A-AS1, IRAK2, KLF10, MARCHF6, PDF, PXMP4, SHOC2, SMTNL2, STEAP2, STK32A, TERF2, ZNF317, ZNF555, ZNF716
